Organisms with evidence: not recorded in this copy
Source: MetaCyc

Steps:
1. a uridine in 18S rRNA => a 18S rRNA pseudouridine (EC 5.4.99.M3)
   enzyme: 18S rRNA pseudouridine synthase, gene not recorded
2. S-adenosyl-L-methionine + a 18S rRNA pseudouridine => S-adenosyl-L-homocysteine + an 18S rRNA N1-methylpseudouridine + H+ (EC 2.1.1.260)
   enzyme: 18S rRNA pseudouridine methyltransferase, gene not recorded
3. S-adenosyl-L-methionine + an 18S rRNA N1-methylpseudouridine => S-methyl-5'-thioadenosine + an N1-methyl-N3-aminocarboxypropyl-pseudouridine in 18S rRNA + H+ (EC 2.5.1.cl)
   enzyme: 18S rRNA aminocarboxypropyltransferase, gene not recorded

The pathway described above is: N1-methyl-N3-aminocarboxypropyl-pseudouridine-modified rRNA biosynthesis

Identifier: PWY-8341
Synonyms: m1acp3ψ-modified rRNA biosynthesis
Pathway class: Nucleic Acid Processing
Expected taxonomic range: Eukaryota; Archaea
